Occurrence, Cytoplasmic vacuolization (hepatocyte) leads to Formation, Mallory body
Key event relationship 852, AOP-Wiki
Upstream event: Occurrence, Cytoplasmic vacuolization (hepatocyte)
Downstream event: Formation, Mallory body

Part of:
- Phospholipase A2 (LPLA2) inhibitors leading to hepatotoxicity (AOP 130)